Novel Sphingolipid-Based Cancer Therapeutics in the Personalized Medicine Era
Novel Sphingolipid-Based Cancer Therapeutics in the Personalized Medicine Era. Jeremy Shaw, et al. Adv Cancer Res. 2018;140:327-366. PMC6320700, F1

The accumulation of ceramide can be generated from three main pathways (sphingomyelin hydrolysis, de novo synthesis, or salvage pathway) or exogenously added (in the form of short chain ceramides), whereas the degradation of ceramide is facilitated by four main enzymes (SMS, GCS, CDase, and CerK). At a steady state, the level of ceramide is held stable, as flux through the system remains fairly constant. However, similarly to increasing flow through the faucet or clogging the drain, increasing the generation of ceramide or preventing its degradation can lead to an accumulation of ceramide, which can be selectively toxic to cancer cells.

Text mining of the figure suggests these Homo sapiens genes: DES, CERS6, CERS2, CERS3, CERS1, CERS4, CERS5
